Pathway figure: Simplified schematic of the L-arginine/NO pathway along with key analytical references
Paper: Bioanalytical profile of the L-arginine/nitric oxide pathway and its evaluation by capillary electrophoresis. Dmitri Y. Boudko. J Chromatogr B Analyt Technol Biomed Life Sci. ;851(1-2):186-210. PMC2040328, F1

Caption: Simplified schematic of the L-arginine/NO pathway along with key analytical references. Enzymatic components are shown as a black box with white text. NO metabolic references are indicated by gray background boxes. Abbreviations are: ASL, arginine succinat lyase; DDAH, dimethylarginine dimethylaminohydrolase; NRA, nitrite reductase activity; CC, citrate cycle; UC, urea cycle; 3-NtY, 3-nitrotyrosine; N-ntW, N-nitrosotryptophan; ADMA, asymmetric dimethylarginine; RSNO, S-nitrosothiols; PRMT, protein-arginine methyltransferase.
